polymyxin resistance

Organisms with evidence: Escherichia coli str. K-12 substr. MG1655, Bacillus cereus ATCC 14579
Source: MetaCyc

Identifier: PWY0-1338
Synonyms: L-Ara4N-modified lipid A biosynthesis,4-amino-4-deoxy-L-arabinose-modified lipid A biosynthesis
Pathway class: Antibiotic Resistance; Lipopolysaccharide Biosynthesis
Linked pathways: α-D-Kdo-(2→4)-α-D-Kdo-(2→6)-lipid A (E. coli) -> (Kdo)2-lipid A biosynthesis (E. coli)
Expected taxonomic range: Pseudomonadota

Reaction steps:
1. UDP-α-D-glucuronate + NAD+ => UDP-β-L-threo-pentapyranos-4-ulose + CO2 + NADH (EC 1.1.1.305; RXN0-1861)
   enzyme: UDP-glucuronate dehydrogenase [Escherichia coli], encoded by arnA (b2255); located in cytosol
2. UDP-β-L-threo-pentapyranos-4-ulose + L-glutamate <=> UDP-4-amino-4-deoxy-β-L-arabinopyranose + 2-oxoglutarate (EC 2.6.1.92, 2.6.1.87; RXN0-1863)
   enzyme: UDP-β-L-threo-pentapyranos-4-ulose aminotransferase [Bacillus cereus], encoded by BC_5273; cofactors: pyridoxal 5'-phosphate
   enzyme: UDP-4-amino-4-deoxy-L-arabinose aminotransferase [Escherichia coli], encoded by arnB (b2253); cofactors: pyridoxal 5'-phosphate; located in cytosol
3. UDP-4-amino-4-deoxy-β-L-arabinopyranose + an N10-formyltetrahydrofolate => UDP-4-deoxy-4-formamido-β-L-arabinopyranose + a tetrahydrofolate + H+ (EC 2.1.2.13; RXN0-1862)
   enzyme: UDP-4-amino-4-deoxy-L-arabinose formyltransferase [Escherichia coli], encoded by arnA (b2255); located in cytosol
4. UDP-4-deoxy-4-formamido-β-L-arabinopyranose + di-trans,octa-cis-undecaprenyl phosphate => 4-deoxy-4-formamido-α-L-arabinopyranosyl ditrans,octacis-undecaprenyl phosphate + UDP (EC 2.4.2.53; RXN0-3521)
   enzyme: undecaprenyl-phosphate 4-deoxy-4-formamido-L-arabinose transferase [Escherichia coli], encoded by arnC (b2254); located in inner membrane (sensu Gram-negative Bacteria)
5. 4-deoxy-4-formamido-α-L-arabinopyranosyl ditrans,octacis-undecaprenyl phosphate + H2O => 4-amino-4-deoxy-α-L-arabinopyranosyl ditrans,octacis-undecaprenyl phosphate + formate (RXN0-5409)
   no enzyme is linked to this step in the database
6. 4-amino-4-deoxy-α-L-arabinopyranosyl ditrans,octacis-undecaprenyl phosphate + α-D-Kdo-(2→4)-α-D-Kdo-(2→6)-lipid A (E. coli) => 4'-α-L-Ara4N-α-Kdo-(2→4)-α-Kdo-(2→6)-[P4'-α-L-ara4N]-lipid A + di-trans,octa-cis-undecaprenyl phosphate (EC 2.4.2.43; RXN0-2001)
   enzyme: lipid IVA 4-amino-4-deoxy-L-arabinosyltransferase [Escherichia coli], encoded by arnT (b2257); located in inner membrane (sensu Gram-negative Bacteria)

Genes (5): arnA, BC_5273, arnB, arnC, arnT
